Pentose phosphate pathway in Culex pipiens (House mosquito)

Class: Carbohydrate degradation

Sub-pathway: D-ribulose 5-phosphate from D-glucose 6-phosphate (oxidative stage)
Step 1 of 3: Glucose-6-phosphate 1-dehydrogenase, gene ZW, UniProt Q23711, EC 1.1.1.49
  D-glucose 6-phosphate + NADP(+) => 6-phospho-D-glucono-1,5-lactone + NADPH + H(+) [RHEA:15841]
  Location: Cytoplasm, cytosol
  Evidence for the pathway: by similarity
